fructoseglycine (cpd27041) in ModelSEED biochemistry

formula C8H15NO7, charge 0, mass 237.0; SMILES O=C([O-])C[NH2+]CC(=O)[C@@H](O)[C@H](O)[C@H](O)CO; InChIKey YGUYJMQMTNJNFS-LPBLVHEISA-N

Synonyms: N-(1-deoxy-D-fructos-1-yl)glycine; deoxyfructosylglycine; fructosylglycine

MetaCyc FRUCTOSEGLYCINE

Formed in:
- Glycine + D-Glucose <=> H2O + fructoseglycine (rxn59512)
Consumed in:
- H2O + O2 + fructoseglycine => H2O2 + Glycine + D-glucosone (rxn58404)
- O2 + fructoseglycine => H2O2 + H+ + 2-[(E)-[(3S,4R,5R)-3,4,5,6-tetrahydroxy-2-oxohexylidene]amino]acetate (rxn59098)